Curated chemical-gene interactions, Comparative Toxicogenomics Database
Organism: Mus musculus

The compound results in increased expression of mRNA:
- Gclc, Gclm, Hmox1, Nqo1 (PMID 30547568)
- Tgfb1 (PMID 8148055)

The compound results in increased secretion of protein:
- Gusb, Il1b, Tnf (PMID 19135433)

The compound results in decreased activity of protein:
- Cat (PMID 12065085)

The compound results in decreased uptake of protein:
- Gusb (PMID 19135433)

The compound results in increased expression of protein:
- Nos2 (PMID 19135433)

The compound results in increased activity of protein:
- Odc1 (PMID 12065085)

Interactions in context:
- Iron-Dextran Complex promotes the reaction [the compound results in decreased activity of CAT protein] (PMID 12065085)
- Iron promotes the reaction [the compound results in decreased activity of CAT protein] (PMID 12065085)
- the compound results in increased phosphorylation of and results in increased activity of FGFR2 protein (PMID 12717419)
- GPX1 protein results in increased metabolism of the compound (PMID 9126277)
- GPX4 results in decreased susceptibility to the compound (PMID 18206984)
- GSTA3 protein results in increased glutathionylation of the compound (PMID 21876218)
- GSTT1 protein affects the metabolism of the compound (PMID 9854036)
- alpha-Tocopherol inhibits the reaction [the compound results in decreased uptake of GUSB protein] (PMID 19135433)
- alpha-Tocopherol inhibits the reaction [the compound results in increased secretion of GUSB protein] (PMID 19135433)
- alpha-Tocopherol inhibits the reaction [the compound results in increased secretion of IL1B protein] (PMID 19135433)
- [9,10-Dimethyl-1,2-benzanthracene co-treated with the compound] results in increased activity of MPO protein (PMID 14972014)
- Buthionine Sulfoximine inhibits the reaction [NFE2L2 protein promotes the reaction [sulforaphane results in decreased susceptibility to the compound]] (PMID 20932822)
- [NFE2L2 affects the susceptibility to sulforaphane] which affects the susceptibility to the compound (PMID 19303893)
- NFE2L2 protein promotes the reaction [sulforaphane results in decreased susceptibility to the compound] (PMID 20932822)
- alpha-Tocopherol inhibits the reaction [the compound results in increased expression of NOS2 protein] (PMID 19135433)
- Iron-Dextran Complex promotes the reaction [the compound results in increased activity of ODC1 protein] (PMID 12065085)
- Iron promotes the reaction [the compound results in increased activity of ODC1 protein] (PMID 12065085)
- alpha-Tocopherol inhibits the reaction [the compound results in increased secretion of TNF protein] (PMID 19135433)

Effects on cell and tissue processes:
- the compound results in decreased cell population proliferation, in BALB 3T3 Cells (PMID 26159257)
- the compound results in increased negative regulation of cell population proliferation, in Hepatocytes, Cell Line, Tumor (PMID 30547568)

Compound: cumene hydroperoxide (MeSH C007164)
